# Olfactory Transduction OR1E3 (SMP0713869)

Organism: Homo sapiens
Category: Metabolite Pathway / Physiological

## Summary
Olfaction is the chemosensory process that allows the detection of airborne, volatile compounds at very low concentrations. The OR1E3 (Olfactory Receptor 1E3) gene encodes a G-protein-coupled receptor (GPCR) that plays a role in the initial molecular recognition of odorant molecules. OR1E3 is expressed on the cilia of olfactory sensory neurons in the olfactory epithelium of the nasal cavity. When odorant molecules enter the nasal cavity and dissolve in the mucus layer, certain ligands selectively bind to the OR1E3 receptor. This ligand–receptor interaction activates the olfactory G-protein (Golf), which stimulates adenylate cyclase to produce cyclic AMP (cAMP). The rise in intracellular cAMP opens cyclic nucleotide–gated ion channels, allowing sodium (Na⁺) and calcium (Ca²⁺) ions to flow into the neuron. The resulting depolarization of the cell membrane initiates an action potential if the threshold is reached. This action potential travels along the olfactory nerve to the olfactory bulb, where it is processed and relayed to higher brain centers, including the olfactory cortex, for odor perception. The OR1E3 receptor has been shown to respond to floral and fruity odorants, particularly citronellol and related alcohols with rose-like or citrus notes. This receptor’s tuning to these odorants suggests its involvement in detecting pleasant, fresh scents within the human olfactory spectrum. Additionally, variations in the OR1E3 gene among individuals may influence odor sensitivity and perception of these specific compounds.

## Proteins
Guanine nucleotide-binding protein G(olf) subunit alpha (GNAL, P38405); Adenylate cyclase type 3 (ADCY3, O60266); Cyclic nucleotide-gated cation channel beta-1 (CNGB1, Q14028)

## Genes in the diagram
CLCA1, OR1E3, GNB1, GNG2

## Compounds and other labels in the diagram
Acetophenone; Calcium; Chloride ion; Guanosine diphosphate adenosine; Guanosine triphosphate; Sodium; Triphosphate

## References
PMID 39845900, PMID 11826268, PMID 16269360, PMID 39167717, PMID 27108799, PMID 3095147, PMID 16710414, PMID 10833460, PMID 17974005